Influenza A virus A/Hong Kong/2671/2019 IVR-208 (H3N2) antigen (propiolactone inactivated) Drug Metabolism (SMP0129926)

Organism: Homo sapiens
Category: Metabolite Pathway / Metabolic

Compounds and other labels in the diagram:
Amino acids; Antigen; Protein